# SPP1 signalling
Organism: Mus musculus
Source: CellChatDB v2

Ligand -> receptor pairs (+ joins subunits):
Spp1 -> Cd44 (secreted signaling; PMID 21907263)
Spp1 -> Itgav+Itgb3 (secreted signaling; PMID 21907263)
Spp1 -> Itgav+Itgb1 (secreted signaling; PMID 21907263)
Spp1 -> Itgav+Itgb5 (secreted signaling; PMID 21907263)
Spp1 -> Itgav+Itgb6 (secreted signaling; PMID 21907263)
Spp1 -> Itga4+Itgb1 (secreted signaling; PMID 21907263)
Spp1 -> Itga9+Itgb1 (secreted signaling; PMID 21907263)
Spp1 -> Itga8+Itgb1 (secreted signaling; PMID 21907263)
Spp1 -> Itga5+Itgb1 (secreted signaling; PMID 21907263)

Ligand-side genes: Spp1 (Osteopontin)
Receptor genes: Cd44 (CD44 antigen); Itga4 (Integrin alpha-4); Itga5 (Integrin alpha-5); Itga8 (Integrin alpha-8); Itga9 (Integrin alpha-9); Itgav (Integrin alpha-V); Itgb1 (Integrin beta-1); Itgb3 (Integrin beta-3); Itgb5 (Integrin beta-5); Itgb6 (Integrin beta-6)